Kinetic measurements of one enzymatic reaction
Aeromonas hydrophila: beta-lactamase (EC 3.5.2.6), Q6X1Y9. Source: An overview of the kinetic parameters of class B beta-lactamases (PMID 8471035).
  - forward direction; rate law Michaelis-Menten; recombinant; pH 7, 30 °C; kcat/Km(Carbenicillin) 3.6e+04 M^-1 s^-1, Km(Carbenicillin) 0.00045 ± 3e-05 M, kcat 16 s^-1
Aeromonas sobria: beta-lactamase (EC 3.5.2.6). Source: Biochemical characterization of the carbapenem-hydrolyzing beta-lactamase AsbM1 from Aeromonas sobria AER 14M: a member of a novel subgroup of metallo-beta-lactamases (PMID 8998985).
  - forward direction; pH 7.2, 25 °C; kcat/Km(Carbenicillin) 1.6e+04 M^-1 s^-1, kcat 0.44 s^-1, Km(Carbenicillin) 2.8e-05 M
Bacillus cereus: beta-lactamase (EC 3.5.2.6), blaY (P00809). Source: Site-directed mutagenesis of beta-lactamase I. Single and double mutants of Glu-166 and Lys-73 (PMID 1980064).
  - forward direction
  - forward direction; rate law Michaelis-Menten; recombinant; pH 7, 20 °C; kcat 440 s^-1, Km(Carbenicillin) 0.00015 M, kcat/Km(Carbenicillin) 2.8e+06 M^-1 s^-1
Bacillus cereus: beta-lactamase (EC 3.5.2.6), P14488. Source: An overview of the kinetic parameters of class B beta-lactamases (PMID 8471035).
  - forward direction; rate law Michaelis-Menten; pH 6, 30 °C; kcat 755 s^-1, Km(Carbenicillin) 0.0042 ± 0.0003 M, kcat/Km(Carbenicillin) 1.8e+05 M^-1 s^-1
Bacteroides fragilis: beta-lactamase (EC 3.5.2.6), ccrA (P25910). Source: Biochemical characterization of the metallo-beta-lactamase CcrA from Bacteroides fragilis TAL3636 (PMID 1510410).
  - forward direction; rate law Michaelis-Menten; recombinant; pH 7.2, 25 °C; Km(Carbenicillin) 0.00024 M, kcat 190 s^-1
Bacteroides fragilis: beta-lactamase (EC 3.5.2.6), ccrA (P25910). Source: High-yield expression, purification, and characterization of active, soluble Bacteroides fragilis metallo-beta-lactamase, CcrA (PMID 9126607).
  - forward direction; rate law Michaelis-Menten; recombinant; pH 7, 25 °C; Km(Carbenicillin) 0.00013 M, kcat 260 s^-1, concentration(unknown compound) 1.2e-09 M
Citrobacter diversus: beta-lactamase (EC 3.5.2.6).
  - forward direction; rate law Michaelis-Menten; pH 7.2, 30 °C; kcat 58 ± 2 s^-1, Km(Carbenicillin) 0.0001 ± 1e-05 M, concentration(Carbenicillin) 0.0005 to 0.001 M, kcat/Km(Carbenicillin) 6e+05 ± 1e+05 M^-1 s^-1
  - forward direction; rate law Michaelis-Menten; pH 7.2, 30 °C; concentration(Carbenicillin) 0.0005 to 0.001 M, kcat/Km(Carbenicillin) 2.5e+05 ± 5e+04 M^-1 s^-1, kcat 29 ± 2 s^-1, Km(Carbenicillin) 0.000115 ± 1e-05 M
Escherichia coli: beta-lactamase (EC 3.5.2.6), ampC (P00811). Source: Catalytic mechanism of active-site serine beta-lactamases: role of the conserved hydroxy group of the Lys-Thr(Ser)-Gly triad (PMID 8042993).
  - forward direction
  - forward direction; rate law Michaelis-Menten; recombinant; kcat/Km(Carbenicillin) 1.35e+05 ± 3000 M^-1 s^-1, Km(Carbenicillin) 3e-08 M, kcat 0.0044 ± 0.0006 s^-1
  - forward direction; concentration(Carbenicillin) 0 to 0.004 M, rate const. 0.0044 ± 0.0006 s^-1, unknown(Carbenicillin) 1.1e+05 ± 1.3e+04 M^-1 s^-1, rate const. 25 ± 1 s^-1, unknown(Carbenicillin) 0.00024 ± 2e-05 M
Escherichia coli: beta-lactamase (EC 3.5.2.6), bla (P62593). Source: Substitution of Asp for Asn at position 132 in the active site of TEM beta-lactamase. Activity toward different substrates and effects of neighboring residues (PMID 7822310).
  - forward direction; rate law Michaelis-Menten; pH 7, 30 °C; concentration(Carbenicillin) 0.0005 M, kcat 149.6 s^-1, Km(Carbenicillin) 0.0001 M, kcat/Km(Carbenicillin) 1.5e+06 M^-1 s^-1
  - forward direction
Escherichia coli: beta-lactamase (EC 3.5.2.6), TEM-1 (Q6SJ61). Source: Catalytic mechanism of active-site serine beta-lactamases: role of the conserved hydroxy group of the Lys-Thr(Ser)-Gly triad (PMID 8042993).
  - forward direction; rate law Michaelis-Menten; recombinant; kcat 110 ± 10 s^-1, Km(Carbenicillin) 9e-06 ± 1.6e-06 M, kcat/Km(Carbenicillin) 1.2e+07 ± 2.5e+06 M^-1 s^-1
  - forward direction
Haemophilus ducreyi: beta-lactamase (EC 3.5.2.6). Source: Purification and characterization of a beta-lactamase from Haemophilus ducreyi in Escherichia coli (PMID 11570857).
  - forward direction; rate law Michaelis-Menten; recombinant; pH 7, 37 °C; Km(Carbenicillin) 0.00026 M, kcat/Km(Carbenicillin) 1e+06 M^-1 s^-1, kcat 260 s^-1
Klebsiella pneumoniae: beta-lactamase (EC 3.5.2.6).
  - forward direction; rate law Michaelis-Menten; recombinant; pH 7.4, 25 °C; kcat/Km(Carbenicillin) 1.9e+07 M^-1 s^-1, concentration(unknown compound) 1.2e-09 M, Km(Carbenicillin) 1.7e-05 M, kcat 320 s^-1
Providencia stuartii: beta-lactamase (EC 3.5.2.6), bla TEM-60 (O68473). Source: Ceftazidime and aztreonam resistance in Providencia stuartii: characterization of a natural TEM-derived extended-spectrum beta-lactamase, TEM-60 (PMID 9624494).
  - forward direction; rate law Michaelis-Menten; recombinant; kcat/Km(Carbenicillin) 5e+05 M^-1 s^-1, Km(Carbenicillin) 2e-05 M, kcat 10 s^-1
Pseudomonas aeruginosa: beta-lactamase (EC 3.5.2.6), pse4 (P16897). Source: Insights into the molecular basis for the carbenicillinase activity of PSE-4 beta-lactamase from crystallographic and kinetic studies (PMID 11148033).
  - forward direction
  values for mutant R234K, pH 7.0, 30.0 °C: Km(Carbenicillin) 0.000129 M, kcat(Carbenicillin) 57 s^-1, kcat/Km(Carbenicillin) 4e+05 M^-1 s^-1
Serratia fonticola: beta-lactamase (EC 3.5.2.6), P80545. Source: Characterization and amino acid sequence analysis of a new oxyimino cephalosporin-hydrolyzing class A beta-lactamase from Serratia fonticola CUV (PMID 9300809).
  - forward direction; rate law Michaelis-Menten; recombinant; pH 7, 37 °C; kcat 100 s^-1, Km(Carbenicillin) 4e-05 M, kcat/Km(Carbenicillin) 2.5e+06 M^-1 s^-1
Stenotrophomonas maltophilia: beta-lactamase (EC 3.5.2.6), blaS (O51899). Source: An overview of the kinetic parameters of class B beta-lactamases (PMID 8471035).
  - forward direction; rate law Michaelis-Menten; pH 7, 35 °C; kcat 277 s^-1, Km(Carbenicillin) 0.000194 ± 1.5e-05 M, kcat/Km(Carbenicillin) 1.4e+06 M^-1 s^-1
Treponema pallidum: beta-lactamase (EC 3.5.2.6), TP_0574 (P29723). Source: A novel beta-lactamase activity from a penicillin-binding protein of Treponema pallidum and why syphilis is still treatable with penicillin (PMID 14747460).
  - forward direction; rate law Michaelis-Menten; recombinant; pH 7.4, 22 °C; kcat/Km(Carbenicillin) 6e-05 ± 1.6e-05 M^-1 s^-1, concentration(unknown compound) 2e-08 M, Km(Carbenicillin) 1.95e-05 M, kcat 11.7 s^-1, concentration(Carbenicillin) 2e-06 to 5e-05 M

Reaction: H2O + Carbenicillin <-> Substituted beta-amino acid (SABIO-RK)